Pathway figure: Graphical representation of potential metabolic activities of acidophilic Sideroxydans strains
Paper: Reconstruction of the Metabolic Potential of Acidophilic Sideroxydans Strains from the Metagenome of an Microaerophilic Enrichment Culture of Acidophilic Iron-Oxidizing Bacteria from a Pilot Plant for the Treatment of Acid Mine Drainage Reveals Metabolic Versatility and Adaptation to Life at Low pH. Martin Mühling, et al. Front Microbiol. 2016;7:2082. PMC5178258, F3

Caption: Graphical representation of potential metabolic activities of acidophilic Sideroxydans strains. The figure represents the pool of metabolic pathways that were reconstructed from the metagenomic sequence data of contigs assigned to strains of the genus Sideroxydans. It therefore does not express the co-occurrence of various pathways within the same strain. Biochemical reactions do not reflect real stoichiometry with the exception of cases were it was judged to be of relevance. Question marks indicate that it is unknown which sulfur compound is oxidized via the Sox enzyme system. Based on its pKa (3.86) lactate is depicted in its acid form outside the cell, though the narrow difference to the external pH (3.5) means that only a small fraction of molecules will be protonated. Please also note in this context that, no lactate was added to the culture medium. Dotted arrows indicate that no details are provided on the multiple enzymes involved in the pathway while dashed lines indicate the potential path of a volatile compound (i.e., H2). For reasons of clarity no details are provided on the tricarboxylic acid (TCA) cycle. Arrows deviating from the the TCA cycle indicate its relevance as a central carbon metabolic pathway, though this line of metabolic function was not further investigated in this study. Carbon dioxide appears to be reduced to 3-phosphoglycerate via the Calvin-Benson-Bassham cycle indicated by its key enzyme ribulose-1,5-bisphosphate carboxylase/oxygenase (RuBisCO). Names for the nitrate transporter and nitrate and nitrite reductases are not indicated due to contradicting nomenclature in the databases. FHL, formate hydrogenlyase; AC III, alternative complex III; ETF, electron transfer flavoprotein oxidoreductase; SDH, succinate dehydrogenase; SQR, sulfide quinone oxidoreductase; CA, carbonic anhydrase; NADH dh, NADH dehydrogenase; Phn, phosphonate uptake system. Enzymes involved in metabolic pathways are abbreviated by their acronyms. For details see Supplementary Table .
